N-Acetyl-D-galactosamine 6-phosphate (cpd03812) in ModelSEED biochemistry

formula C8H14NO9P, charge -2, mass 300.0; SMILES CC(=O)N[C@H]1C(O)O[C@H](COP(=O)([O-])[O-])[C@H](O)[C@@H]1O; InChIKey BRGMHAYQAZFZDJ-KEWYIRBNSA-L

Synonyms: 2-acetamido-2-deoxy-6-O-phosphonato-D-galactopyranose; N-acetyl-D-galactosamine 6-phosphate dianion; N-acetyl-D-galactosamine-6-phosphate

KEGG C06376; MetaCyc N-ACETYL-D-GALACTOSAMINE-6-PHOSPHATE; ChEBI 71673; BiGG acgal6p

Formed in:
- N-Acetyl-D-chondrosamine + Protein N-pros-phosphohistidine <=> N-Acetyl-D-galactosamine 6-phosphate + Protein histidine (rxn11878, EC 2.7.1.69)
- N-Acetyl-beta-D-galactosamine + Protein N-pros-phosphohistidine <=> N-Acetyl-D-galactosamine 6-phosphate + Protein histidine (rxn15728, EC 2.7.1.69)
- ATP + N-acetyl-D-galactosamine <=> ADP + H+ + N-Acetyl-D-galactosamine 6-phosphate (rxn43039)
Consumed in:
- H2O + N-Acetyl-D-galactosamine 6-phosphate <=> Acetate + D-Galactosamine 6-phosphate (rxn03504, EC 3.5.1.25)